Reaction: D-Fructose 1,6-bisphosphate <-> D-Glyceraldehyde 3-phosphate + Glycerone phosphate (SABIO-RK) (part 2 of 4)

Escherichia coli: fructose-bisphosphate aldolase (EC 4.1.2.13), fbaA (P0AB71). Source: Conserved residues in the mechanism of the E. coli Class II FBP-aldolase (PMID 9878448).
  - D-Fructose 1,6-bisphosphate => Glycerone phosphate + D-Glyceraldehyde 3-phosphate; cofactor Zn2+; rate law Competitive product inhibition; recombinant; pH 8, 30 °C; concentration(D-Fructose 1,6-bisphosphate) 0.003 M, Ki(Glycerone phosphate) 0.00013 ± 1.1e-05 M
  - D-Fructose 1,6-bisphosphate => Glycerone phosphate + D-Glyceraldehyde 3-phosphate; cofactor Zn2+; concentration(D-Fructose 1,6-bisphosphate) 0.003 M, Ki(Glycerone phosphate) 0.0017 ± 0.0003 M
  - D-Fructose 1,6-bisphosphate => Glycerone phosphate + D-Glyceraldehyde 3-phosphate; cofactor Zn2+; rate law Michaelis-Menten; recombinant; pH 8, 30 °C; Km(D-Fructose 1,6-bisphosphate) 0.00019 ± 3e-05 M, concentration(D-Fructose 1,6-bisphosphate) 0.003 M, kcat 8.167 ± 0.4333 s^-1
  - D-Fructose 1,6-bisphosphate => Glycerone phosphate + D-Glyceraldehyde 3-phosphate; cofactor Zn2+; kcat 0.002833 ± 0.0001667 s^-1, Km(D-Fructose 1,6-bisphosphate) 0.00018 ± 3e-05 M, concentration(D-Fructose 1,6-bisphosphate) 0.003 M
  - D-Fructose 1,6-bisphosphate => D-Glyceraldehyde 3-phosphate + Glycerone phosphate; cofactor Zn2+; concentration(D-Fructose 1,6-bisphosphate) 0.003 M, kcat 2 ± 0.06667 s^-1, Km(D-Fructose 1,6-bisphosphate) 0.00094 ± 8e-05 M
  - D-Fructose 1,6-bisphosphate => Glycerone phosphate + D-Glyceraldehyde 3-phosphate; cofactor Zn2+; Km(D-Fructose 1,6-bisphosphate) 0.001 ± 2e-05 M, kcat 2.167 ± 0.1167 s^-1, concentration(D-Fructose 1,6-bisphosphate) 0.003 M
  - D-Fructose 1,6-bisphosphate => D-Glyceraldehyde 3-phosphate + Glycerone phosphate; cofactor Zn2+; Km(D-Fructose 1,6-bisphosphate) 0.00077 ± 9e-05 M, concentration(D-Fructose 1,6-bisphosphate) 0.003 M, kcat 7 ± 0.3333 s^-1
  - D-Fructose 1,6-bisphosphate => Glycerone phosphate + D-Glyceraldehyde 3-phosphate; cofactor Zn2+; Km(D-Fructose 1,6-bisphosphate) 0.00092 ± 0.0001 M, kcat 12.33 ± 0.5 s^-1, concentration(D-Fructose 1,6-bisphosphate) 0.003 M
  - D-Fructose 1,6-bisphosphate => Glycerone phosphate + D-Glyceraldehyde 3-phosphate; cofactor Zn2+; Km(D-Fructose 1,6-bisphosphate) 0.00107 ± 0.00023 M, concentration(D-Fructose 1,6-bisphosphate) 0.003 M, kcat 0.19 ± 0.0001667 s^-1
  - D-Fructose 1,6-bisphosphate => Glycerone phosphate + D-Glyceraldehyde 3-phosphate; cofactor Zn2+; kcat 0.001 ± 5e-05 s^-1, concentration(D-Fructose 1,6-bisphosphate) 0.003 M, Km(D-Fructose 1,6-bisphosphate) 0.00037 ± 8e-05 M
  - D-Fructose 1,6-bisphosphate => Glycerone phosphate + D-Glyceraldehyde 3-phosphate; cofactor Zn2+; rate law Michaelis-Menten; recombinant; pH 8, 30 °C; kcat 2.333 ± 0.08333 s^-1, Km(D-Fructose 1,6-bisphosphate) 6e-05 ± 1e-05 M, concentration(D-Fructose 1,6-bisphosphate) 1e-05 to 0.004 M
  - D-Fructose 1,6-bisphosphate => Glycerone phosphate + D-Glyceraldehyde 3-phosphate; cofactor Zn2+; Km(D-Fructose 1,6-bisphosphate) 0.00017 ± 1e-05 M, concentration(D-Fructose 1,6-bisphosphate) 1e-05 to 0.004 M, kcat 0.3333 ± 0.03333 s^-1
  - D-Fructose 1,6-bisphosphate => Glycerone phosphate + D-Glyceraldehyde 3-phosphate; cofactor Zn2+; concentration(D-Fructose 1,6-bisphosphate) 1e-05 to 0.004 M, Km(D-Fructose 1,6-bisphosphate) 0.00088 ± 5e-05 M, kcat 1.833 ± 0.1 s^-1
  - D-Fructose 1,6-bisphosphate => D-Glyceraldehyde 3-phosphate + Glycerone phosphate; cofactor Zn2+; kcat 0.8333 ± 0.01667 s^-1, concentration(D-Fructose 1,6-bisphosphate) 1e-05 to 0.004 M, Km(D-Fructose 1,6-bisphosphate) 0.00024 ± 3e-05 M
  - D-Fructose 1,6-bisphosphate => Glycerone phosphate + D-Glyceraldehyde 3-phosphate; cofactor Zn2+; concentration(D-Fructose 1,6-bisphosphate) 1e-05 to 0.004 M, kcat 5.167 ± 0.08333 s^-1, Km(D-Fructose 1,6-bisphosphate) 0.0009 ± 7e-05 M
  - D-Fructose 1,6-bisphosphate => D-Glyceraldehyde 3-phosphate + Glycerone phosphate; cofactor Zn2+; concentration(D-Fructose 1,6-bisphosphate) 1e-05 to 0.004 M, kcat 0.06667 ± 0.003333 s^-1, Km(D-Fructose 1,6-bisphosphate) 0.00023 ± 4e-05 M
  - D-Glyceraldehyde 3-phosphate + Glycerone phosphate => D-Fructose 1,6-bisphosphate; cofactor Zn2+; rate law Michaelis-Menten; recombinant; pH 8, 30 °C; concentration(Glycerone phosphate) 1e-05 to 0.004 M, kcat 2.833 ± 0.08333 s^-1, Km(Glycerone phosphate) 3e-05 ± 1e-05 M
  - D-Glyceraldehyde 3-phosphate + Glycerone phosphate => D-Fructose 1,6-bisphosphate; cofactor Zn2+; kcat 0.3333 ± 0.01 s^-1, concentration(Glycerone phosphate) 1e-05 to 0.004 M, Km(Glycerone phosphate) 0.0015 ± 9e-05 M
  - D-Glyceraldehyde 3-phosphate + Glycerone phosphate => D-Fructose 1,6-bisphosphate; cofactor Zn2+; kcat 1.5 ± 0.03333 s^-1, Km(Glycerone phosphate) 3e-05 ± 3e-06 M, concentration(Glycerone phosphate) 1e-05 to 0.004 M
  - D-Glyceraldehyde 3-phosphate + Glycerone phosphate => D-Fructose 1,6-bisphosphate; cofactor Zn2+; Km(Glycerone phosphate) 0.00032 ± 5e-05 M, kcat 5 ± 0.1 s^-1, concentration(Glycerone phosphate) 1e-05 to 0.004 M
  - D-Glyceraldehyde 3-phosphate + Glycerone phosphate => D-Fructose 1,6-bisphosphate; cofactor Zn2+; kcat 6.167 ± 0.03333 s^-1, Km(Glycerone phosphate) 5e-05 ± 7e-06 M, concentration(Glycerone phosphate) 1e-05 to 0.004 M
  - D-Fructose 1,6-bisphosphate => Glycerone phosphate + D-Glyceraldehyde 3-phosphate; cofactor Zn2+; Km(Glycerone phosphate) 0.00043 ± 4e-05 M, kcat 0.2383 ± 0.01333 s^-1, concentration(Glycerone phosphate) 1e-05 to 0.004 M
  - D-Fructose 1,6-bisphosphate => D-Glyceraldehyde 3-phosphate + Glycerone phosphate; cofactor Zn2+; concentration(D-Fructose 1,6-bisphosphate) 0.003 M, Ki(D-Glyceraldehyde 3-phosphate) 0.0001 ± 7e-05 M, Ki(D-Glyceraldehyde 3-phosphate) 0.00021 ± 8e-05 M
  - D-Fructose 1,6-bisphosphate => Glycerone phosphate + D-Glyceraldehyde 3-phosphate; cofactor Zn2+; rate law Noncompetitive product inhibition; recombinant; pH 8, 30 °C; concentration(D-Fructose 1,6-bisphosphate) 0.003 M, Ki(D-Glyceraldehyde 3-phosphate) 0.00023 ± 4e-05 M, Ki(D-Glyceraldehyde 3-phosphate) 2.9e-05 ± 5e-06 M
Escherichia coli: fructose-bisphosphate aldolase (EC 4.1.2.13), kbaY (P0AB74). Source: Exploring substrate binding and discrimination in fructose1, 6-bisphosphate and tagatose 1,6-bisphosphate aldolases (PMID 10712619).
  - D-Fructose 1,6-bisphosphate => Glycerone phosphate + D-Glyceraldehyde 3-phosphate; rate law Michaelis-Menten; recombinant; pH 8, 30 °C; kcat/Km(D-Fructose 1,6-bisphosphate) 53.33 M^-1 s^-1, kcat 0.06833 ± 0.006667 s^-1, Km(D-Fructose 1,6-bisphosphate) 0.0013 ± 0.0003 M
Escherichia coli: tagatose-bisphosphate aldolase (EC 4.1.2.40), Q1R438. Source: Modifying the stereochemistry of an enzyme-catalyzed reaction by directed evolution (PMID 12626743).
  - D-Fructose 1,6-bisphosphate => D-Glyceraldehyde 3-phosphate + Glycerone phosphate; rate law Michaelis-Menten; pH 8, 30 °C; concentration(D-Fructose 1,6-bisphosphate) 0 to 0.003 M, Km(D-Fructose 1,6-bisphosphate) 0.0013 ± 0.00032 M, kcat 0.06833 ± 0.005833 s^-1, kcat/Km(D-Fructose 1,6-bisphosphate) 53.33 M^-1 s^-1
  - D-Fructose 1,6-bisphosphate => Glycerone phosphate + D-Glyceraldehyde 3-phosphate
  - D-Fructose 1,6-bisphosphate => D-Glyceraldehyde 3-phosphate + Glycerone phosphate
Euglena gracilis: fructose-bisphosphate aldolase (EC 4.1.2.13), alp (Q42728). Source: Plastid Class I and Cytosol Class II Aldolase of Euglena gracilis (Purification and Characterization) (PMID 12232396).
  - D-Fructose 1,6-bisphosphate => D-Glyceraldehyde 3-phosphate + Glycerone phosphate; rate law Michaelis-Menten; pH 7.5, 20 °C; concentration(D-Fructose 1,6-bisphosphate) 0 to 0.002 M, Km(D-Fructose 1,6-bisphosphate) 1.2e-05 M, Vmax 0.0003333 katal g^-1
Euglena gracilis: fructose-bisphosphate aldolase (EC 4.1.2.13), alc (Q42729). Source: Plastid Class I and Cytosol Class II Aldolase of Euglena gracilis (Purification and Characterization) (PMID 12232396).
  - D-Fructose 1,6-bisphosphate => D-Glyceraldehyde 3-phosphate + Glycerone phosphate; rate law Michaelis-Menten; pH 7.5, 20 °C; Vmax 0.0003667 katal g^-1, Km(D-Fructose 1,6-bisphosphate) 0.000175 M, concentration(D-Fructose 1,6-bisphosphate) 0 to 0.002 M
Galdieria sulphuraria: fructose-bisphosphate aldolase (EC 4.1.2.13). Source: Characterization, cloning, and evolutionary history of the chloroplast and cytosolic class I aldolases of the red alga Galdieria sulphuraria (PMID 10196468).
  - D-Fructose 1,6-bisphosphate => D-Glyceraldehyde 3-phosphate + Glycerone phosphate; rate law Michaelis-Menten; pH 7.5, 20 °C; concentration(D-Fructose 1,6-bisphosphate) 0.001 M, Km(D-Fructose 1,6-bisphosphate) 5.6e-06 M
  - D-Fructose 1,6-bisphosphate => Glycerone phosphate + D-Glyceraldehyde 3-phosphate; rate law Michaelis-Menten; pH 7.5, 20 °C; Km(D-Fructose 1,6-bisphosphate) 5.8e-06 M, concentration(D-Fructose 1,6-bisphosphate) 0.001 M
Giardia lamblia: fructose-bisphosphate aldolase (EC 4.1.2.13), fba (O97447). Source: Characterization, kinetics, and crystal structures of fructose-1,6-bisphosphate aldolase from the human parasite, Giardia lamblia (PMID 17166851).
  - D-Fructose 1,6-bisphosphate => Glycerone phosphate + D-Glyceraldehyde 3-phosphate; rate law Michaelis-Menten; recombinant; pH 7.5, 25 °C; kcat 3.55 ± 0.05 s^-1, concentration(D-Fructose 1,6-bisphosphate) 8.5e-07 to 1.7e-05 M, Km(D-Fructose 1,6-bisphosphate) 1.7e-06 ± 1e-07 M, concentration(unknown compound) 1.6e-08 M, kcat/Km(D-Fructose 1,6-bisphosphate) 2.1e+06 M^-1 s^-1
  - D-Fructose 1,6-bisphosphate => Glycerone phosphate + D-Glyceraldehyde 3-phosphate; inhibited by Phosphoglycolohydroxamate; rate law Competitive inhibition; recombinant; pH 7.5, 25 °C; Km(D-Fructose 1,6-bisphosphate) 1.7e-06 ± 1e-07 M, concentration(Phosphoglycolohydroxamate) 0 to 1.5e-07 M, concentration(D-Fructose 1,6-bisphosphate) 8.5e-07 to 1.7e-05 M, concentration(unknown compound) 1.6e-08 M, kcat 3.55 ± 0.05 s^-1, Ki(Phosphoglycolohydroxamate) 3.7e-08 ± 2e-09 M
  - D-Fructose 1,6-bisphosphate => D-Glyceraldehyde 3-phosphate + Glycerone phosphate; inhibited by D-Tagatose 1,6-bisphosphate; rate law Competitive inhibition; recombinant; pH 7.5, 25 °C; Ki(D-Tagatose 1,6-bisphosphate) 2.4e-06 ± 2e-07 M, concentration(D-Fructose 1,6-bisphosphate) 8.5e-07 to 1.7e-05 M, Km(D-Fructose 1,6-bisphosphate) 1.7e-06 ± 1e-07 M, kcat 3.55 ± 0.05 s^-1, concentration(D-Tagatose 1,6-bisphosphate) 6e-06 to 2e-05 M, concentration(unknown compound) 1.6e-08 M
Halothece sp. PCC 7418: fructose-bisphosphate aldolase (EC 4.1.2.13), K9YER0. Source: A class I fructose-1,6-bisphosphate aldolase is associated with salt stress tolerance in a halotolerant cyanobacterium Halothece sp. PCC 7418 (PMID 31356779).
  - D-Fructose 1,6-bisphosphate => Glycerone phosphate + D-Glyceraldehyde 3-phosphate; rate law Michaelis-Menten; recombinant; 30 °C; Km(D-Fructose 1,6-bisphosphate) 2.1e-05 M, concentration(D-Fructose 1,6-bisphosphate) 0 to 0.0002 M, Vmax 8.334e-05 katal g^-1
Helix pomatia: fructose-bisphosphate aldolase (EC 4.1.2.13). Source: Fructose-bisphosphate aldolase from Helix pomatia (PMID 7154953).
  - D-Fructose 1,6-bisphosphate => D-Glyceraldehyde 3-phosphate + Glycerone phosphate; tissue muscle; rate law Michaelis-Menten; pH 7.5, 25 °C; Km(D-Fructose 1,6-bisphosphate) 3.3e-07 M, concentration(unknown compound) 1e-05 mg/ml, Vmax 0.04 mol s^-1 g^-1, concentration(D-Fructose 1,6-bisphosphate) 3.3e-07 to 2.5e-06 M
Homo sapiens: fructose-bisphosphate aldolase (EC 4.1.2.13). Source: Purification and characterization of aldolase from human erythrocytes (PMID 889843).
  - D-Fructose 1,6-bisphosphate => Glycerone phosphate + D-Glyceraldehyde 3-phosphate; tissue erythrocyte; pH 8; Vmax 0.0002683 mol s^-1 g^-1, concentration(D-Fructose 1,6-bisphosphate) 1e-06 to 0.001 M, Km(D-Fructose 1,6-bisphosphate) 7e-06 M
Homo sapiens: fructose-bisphosphate aldolase (EC 4.1.2.13), ALDOA (P04075). Source: Human aldolase A natural mutants: relationship between flexibility of the C-terminal region and enzyme function (PMID 14766013).
  - D-Fructose 1,6-bisphosphate => Glycerone phosphate + D-Glyceraldehyde 3-phosphate; rate law Michaelis-Menten; recombinant; pH 7.4, 30 °C; specific enz. activity 0.0003717 ± 3.833e-05 mol s^-1 g^-1, kcat/Km(D-Fructose 1,6-bisphosphate) 3.2e+05 ± 7e+04 M^-1 s^-1, concentration(D-Fructose 1,6-bisphosphate) 1.25e-06 to 0.00016 M, kcat 16.7 ± 1.8 s^-1, concentration(unknown compound) 0.0003 mg/ml, Km(D-Fructose 1,6-bisphosphate) 5.19e-05 ± 6.5e-06 M
  - D-Fructose 1,6-bisphosphate => Glycerone phosphate + D-Glyceraldehyde 3-phosphate; kcat/Km(D-Fructose 1,6-bisphosphate) 8e+04 ± 1e+04 M^-1 s^-1, kcat 4.7 ± 0.5 s^-1, concentration(D-Fructose 1,6-bisphosphate) 1.25e-06 to 0.00016 M, Km(D-Fructose 1,6-bisphosphate) 5.66e-05 ± 5.2e-06 M, specific enz. activity 0.0001017 ± 8.333e-06 mol s^-1 g^-1
  - D-Fructose 1,6-bisphosphate => D-Glyceraldehyde 3-phosphate + Glycerone phosphate; specific enz. activity 0.0002617 ± 5.667e-05 mol s^-1 g^-1, concentration(D-Fructose 1,6-bisphosphate) 1.25e-06 to 0.00016 M, Km(D-Fructose 1,6-bisphosphate) 0.000105 ± 1.5e-05 M, kcat/Km(D-Fructose 1,6-bisphosphate) 1e+05 ± 3e+04 M^-1 s^-1, kcat 10.7 ± 1.7 s^-1
Homo sapiens: fructose-bisphosphate aldolase (EC 4.1.2.13), ALDOA (P04075). Source: A comparative study of aldolase from human muscle and liver (PMID 4733235).
  - D-Fructose 1,6-bisphosphate => Glycerone phosphate + D-Glyceraldehyde 3-phosphate; tissue muscle; pH 7.5, 25 °C; concentration(D-Fructose 1,6-bisphosphate) 0.002 M, kcat 0.004417 s^-1, Km(D-Fructose 1,6-bisphosphate) 2.7e-05 M
Homo sapiens: fructose-bisphosphate aldolase (EC 4.1.2.13), ALDOA (P04075). Source: Human aldolase C: characterization of the recombinant enzyme expressed in Escherichia coli (PMID 7982900).
  - D-Fructose 1,6-bisphosphate => D-Glyceraldehyde 3-phosphate + Glycerone phosphate; recombinant; kcat 0.05973 s^-1, Km(D-Fructose 1,6-bisphosphate) 5.2e-07 M
Homo sapiens: fructose-bisphosphate aldolase (EC 4.1.2.13), ALDOB (P05062). Source: Alteration of substrate specificity by a naturally-occurring aldolase B mutation (Ala337-->Val) in fructose intolerance (PMID 10229688).
  - D-Fructose 1,6-bisphosphate => Glycerone phosphate + D-Glyceraldehyde 3-phosphate; tissue peripheral blood; recombinant; pH 7.6, 22 °C; Kd(Glycerone phosphate) 2.397e-06 ± 2.43e-07 M, concentration(D-Fructose 1,6-bisphosphate) 0 to 0.001 M, Km(D-Fructose 1,6-bisphosphate) 4e-06 ± 6e-07 M
  - D-Fructose 1,6-bisphosphate => D-Glyceraldehyde 3-phosphate + Glycerone phosphate; tissue peripheral blood; Kd(Dihydroxyacetone phosphate) 1.51e-07 ± 1.1e-08 M, concentration(D-Fructose 1,6-bisphosphate) 0 to 0.001 M, Km(D-Fructose 1,6-bisphosphate) 2.2e-05 ± 3e-08 M
Homo sapiens: fructose-bisphosphate aldolase (EC 4.1.2.13), ALDOB (P05062). Source: Expression, purification, and characterization of natural mutants of human aldolase B. Role of quaternary structure in catalysis (PMID 10625657).
  - D-Fructose 1,6-bisphosphate => D-Glyceraldehyde 3-phosphate + Glycerone phosphate; tissue liver; rate law Michaelis-Menten; recombinant; pH 7.6, 22 °C; Km(D-Fructose 1,6-bisphosphate) 4e-06 ± 6e-07 M, Vmax 7.978e-05 mol s^-1 g^-1
  - D-Fructose 1,6-bisphosphate => D-Glyceraldehyde 3-phosphate + Glycerone phosphate; tissue liver; Vmax 1.25e-05 mol s^-1 g^-1, Km(D-Fructose 1,6-bisphosphate) 4.7e-05 ± 4e-09 M
  - D-Fructose 1,6-bisphosphate => Glycerone phosphate + D-Glyceraldehyde 3-phosphate; tissue liver; Km(D-Fructose 1,6-bisphosphate) 2.7e-05 ± 2e-09 M, Vmax 1.267e-05 mol s^-1 g^-1
  - D-Fructose 1,6-bisphosphate => D-Glyceraldehyde 3-phosphate + Glycerone phosphate; tissue liver; Vmax 3.437e-05 mol s^-1 g^-1, Km(D-Fructose 1,6-bisphosphate) 5.9e-06 ± 5e-08 M
  - D-Fructose 1,6-bisphosphate => D-Glyceraldehyde 3-phosphate + Glycerone phosphate; tissue liver; Vmax 3.867e-06 mol s^-1 g^-1, Km(D-Fructose 1,6-bisphosphate) 0.00033 ± 0.00011 M
  - D-Fructose 1,6-bisphosphate => Glycerone phosphate + D-Glyceraldehyde 3-phosphate; tissue liver; Vmax 1.037e-05 mol s^-1 g^-1
  - D-Fructose 1,6-bisphosphate => Glycerone phosphate + D-Glyceraldehyde 3-phosphate; tissue liver; Vmax 6.957e-05 mol s^-1 g^-1, Km(D-Fructose 1,6-bisphosphate) 2.2e-05 ± 3e-09 M
Homo sapiens: fructose-bisphosphate aldolase (EC 4.1.2.13), ALDOB (P05062). Source: Functional and molecular modelling studies of two hereditary fructose intolerance-causing mutations at arginine 303 in human liver aldolase (PMID 10970798).
  - D-Fructose 1,6-bisphosphate => D-Glyceraldehyde 3-phosphate + Glycerone phosphate; tissue liver; rate law Michaelis-Menten; recombinant; pH 7.5, 30 °C; Km(D-Fructose 1,6-bisphosphate) 2.3e-06 ± 3e-07 M, specific enz. activity 1.5e-05 ± 1.167e-06 mol s^-1 g^-1, kcat/Km(D-Fructose 1,6-bisphosphate) 2.5e+05 ± 1e+04 M^-1 s^-1, kcat 0.6 ± 0.03 s^-1
  - D-Fructose 1,6-bisphosphate => D-Glyceraldehyde 3-phosphate + Glycerone phosphate; tissue liver; kcat/Km(D-Fructose 1,6-bisphosphate) 2700 ± 200 M^-1 s^-1, kcat 0.39 ± 0.04 s^-1, specific enz. activity 7.833e-06 ± 1.667e-06 mol s^-1 g^-1, Km(D-Fructose 1,6-bisphosphate) 0.000147 ± 1.5e-05 M
  - D-Fructose 1,6-bisphosphate => D-Glyceraldehyde 3-phosphate + Glycerone phosphate; tissue liver; specific enz. activity 1.667e-06 ± 6.667e-07 mol s^-1 g^-1, Km(D-Fructose 1,6-bisphosphate) 0.0016 ± 0.0006 M, kcat 0.08 ± 0.02 s^-1, kcat/Km(D-Fructose 1,6-bisphosphate) 52 ± 7 M^-1 s^-1
Homo sapiens: fructose-bisphosphate aldolase (EC 4.1.2.13), ALDOB (P05062). Source: Structural and functional analysis of aldolase B mutants related to hereditary fructose intolerance (PMID 12417303).
  - D-Fructose 1,6-bisphosphate => D-Glyceraldehyde 3-phosphate + Glycerone phosphate; tissue liver; recombinant; pH 7.5, 22 °C; specific enz. activity 1.617e-05 ± 8.334e-07 katal g^-1, kcat 0.61 ± 0.03 s^-1, Km(D-Fructose 1,6-bisphosphate) 2.3e-06 ± 3e-07 M, kcat/Km(D-Fructose 1,6-bisphosphate) 2.6e+05 ± 1e+04 M^-1 s^-1
  - D-Fructose 1,6-bisphosphate => Glycerone phosphate + D-Glyceraldehyde 3-phosphate; tissue liver; Km(D-Fructose 1,6-bisphosphate) 5.5e-06 ± 7e-07 M, kcat/Km(D-Fructose 1,6-bisphosphate) 77 ± 5 M^-1 s^-1, kcat 0.43 ± 0.04 s^-1, specific enz. activity 1.067e-05 ± 1e-06 katal g^-1
  - D-Fructose 1,6-bisphosphate => D-Glyceraldehyde 3-phosphate + Glycerone phosphate; tissue liver; Km(D-Fructose 1,6-bisphosphate) 7.3e-06 ± 6e-07 M, specific enz. activity 1.35e-05 ± 6.667e-07 katal g^-1, kcat 0.54 ± 0.03 s^-1, kcat/Km(D-Fructose 1,6-bisphosphate) 77 ± 4 M^-1 s^-1
  - D-Fructose 1,6-bisphosphate => Glycerone phosphate + D-Glyceraldehyde 3-phosphate; tissue liver; kcat/Km(D-Fructose 1,6-bisphosphate) 6000 ± 1000 M^-1 s^-1, Km(D-Fructose 1,6-bisphosphate) 3.24e-05 ± 2e-06 M, kcat 0.19 ± 0.05 s^-1, specific enz. activity 4.667e-06 ± 1.167e-06 katal g^-1
  - D-Fructose 1,6-bisphosphate => Glycerone phosphate + D-Glyceraldehyde 3-phosphate; tissue liver; kcat/Km(D-Fructose 1,6-bisphosphate) 6.4e+04 ± 4000 M^-1 s^-1, Km(D-Fructose 1,6-bisphosphate) 9.1e-06 ± 4.5e-07 M, specific enz. activity 1.433e-05 ± 3.333e-07 katal g^-1, kcat 0.57 ± 0.01 s^-1
  - D-Fructose 1,6-bisphosphate => D-Glyceraldehyde 3-phosphate + Glycerone phosphate; tissue liver; kcat/Km(D-Fructose 1,6-bisphosphate) 52 ± 7 M^-1 s^-1, specific enz. activity 1.667e-06 ± 6.667e-07 katal g^-1, kcat 0.08 ± 0.02 s^-1, Km(D-Fructose 1,6-bisphosphate) 0.0016 ± 0.0006 M
  - D-Fructose 1,6-bisphosphate => D-Glyceraldehyde 3-phosphate + Glycerone phosphate; tissue liver; kcat/Km(D-Fructose 1,6-bisphosphate) 2700 ± 200 M^-1 s^-1, kcat 0.39 ± 0.04 s^-1, Km(D-Fructose 1,6-bisphosphate) 0.000147 ± 1.5e-05 M, specific enz. activity 7.833e-06 ± 1.667e-06 katal g^-1
Homo sapiens: fructose-bisphosphate aldolase (EC 4.1.2.13), ALDOB (P05062). Source: The temperature dependence of activity and structure for the most prevalent mutant aldolase B associated with hereditary fructose intolerance (PMID 12464284).
  - D-Fructose 1,6-bisphosphate => D-Glyceraldehyde 3-phosphate + Glycerone phosphate; recombinant; pH 7.4, 10 °C; concentration(unknown compound) 2e-05 mg/ml, kcat 0.19 ± 0.002 s^-1, Km(D-Fructose 1,6-bisphosphate) 1.7e-06 ± 2e-07 M, concentration(D-Fructose 1,6-bisphosphate) 0 to 0.001 M
  - D-Fructose 1,6-bisphosphate => D-Glyceraldehyde 3-phosphate + Glycerone phosphate; kcat 0.029 ± 0.006 s^-1, Km(D-Fructose 1,6-bisphosphate) 2.8e-06 ± 3e-07 M, concentration(Enzyme) 0.004 mg/ml, concentration(D-Fructose 1,6-bisphosphate) 0 to 0.001 M
  - D-Fructose 1,6-bisphosphate => D-Glyceraldehyde 3-phosphate + Glycerone phosphate; kcat 0.011 ± 6e-05 s^-1, Km(D-Fructose 1,6-bisphosphate) 8.5e-06 ± 5e-07 M, concentration(Enzyme) 0.004 mg/ml, concentration(D-Fructose 1,6-bisphosphate) 0 to 0.001 M
  - D-Fructose 1,6-bisphosphate => D-Glyceraldehyde 3-phosphate + Glycerone phosphate; recombinant; pH 7.4, 30 °C; Km(D-Fructose 1,6-bisphosphate) 2.4e-06 ± 4e-07 M, concentration(D-Fructose 1,6-bisphosphate) 0 to 0.001 M, kcat 2.1 ± 0.02 s^-1, concentration(unknown compound) 2e-05 mg/ml
  - D-Glyceraldehyde 3-phosphate + Glycerone phosphate => D-Fructose 1,6-bisphosphate; recombinant; pH 7.4, 30 °C; concentration(unknown compound) 0.02 mg/ml, kcat 1.7 ± 0.07 s^-1, Km(D-Glyceraldehyde 3-phosphate) 0.00048 ± 0.00015 M
  - D-Glyceraldehyde 3-phosphate + Glycerone phosphate => D-Fructose 1,6-bisphosphate; recombinant; pH 7.4, 10 °C; concentration(unknown compound) 0.02 mg/ml, Km(D-Glyceraldehyde 3-phosphate) 0.00032 ± 5e-05 M, kcat 0.55 ± 0.007 s^-1
  - Glycerone phosphate + D-Glyceraldehyde 3-phosphate => D-Fructose 1,6-bisphosphate; kcat 0.032 ± 0.002 s^-1, Km(D-Glyceraldehyde 3-phosphate) 0.00036 ± 4e-05 M, concentration(Enzyme) 0.3 mg/ml
  - Glycerone phosphate + D-Glyceraldehyde 3-phosphate => D-Fructose 1,6-bisphosphate; concentration(Enzyme) 0.3 mg/ml, Km(D-Glyceraldehyde 3-phosphate) 0.00044 ± 0.00011 M, kcat 0.026 ± 0.004 s^-1
  - Glycerone phosphate + D-Glyceraldehyde 3-phosphate => D-Fructose 1,6-bisphosphate; kcat 0.026 ± 0.004 s^-1, concentration(Enzyme) 0.3 mg/ml, Km(Glycerone phosphate) 1.841e-05 ± 0.00045 M
  - D-Glyceraldehyde 3-phosphate + Glycerone phosphate => D-Fructose 1,6-bisphosphate; concentration(Enzyme) 0.3 mg/ml, Km(Glycerone phosphate) 1.37e-05 ± 0.0014 M, kcat 0.032 ± 0.002 s^-1
  - D-Glyceraldehyde 3-phosphate + Glycerone phosphate => D-Fructose 1,6-bisphosphate; recombinant; pH 7.4, 10 °C; Km(Glycerone phosphate) 0.00031 ± 2.5e-05 M, kcat 0.55 ± 0.007 s^-1, concentration(unknown compound) 0.02 mg/ml
  - D-Glyceraldehyde 3-phosphate + Glycerone phosphate => D-Fructose 1,6-bisphosphate; recombinant; pH 7.4, 30 °C; kcat 1.7 ± 0.07 s^-1, concentration(unknown compound) 0.02 mg/ml, Km(Glycerone phosphate) 0.00038 ± 1e-05 M
Homo sapiens: fructose-bisphosphate aldolase (EC 4.1.2.13), ALDOB (P05062). Source: The purification and properties of human liver ketohexokinase. A role for ketohexokinase and fructose-bisphosphate aldolase in the metabolic production of oxalate from xylitol (PMID 2996495).
  - D-Fructose 1,6-bisphosphate => Glycerone phosphate + D-Glyceraldehyde 3-phosphate; tissue liver; rate law Michaelis-Menten; pH 7.4, 37 °C; Vmax 1.95e-07 ± 9e-08 mol s^-1 g^-1, Km(D-Fructose 1,6-bisphosphate) 3.7e-06 M
Homo sapiens: fructose-bisphosphate aldolase (EC 4.1.2.13), ALDOB (P05062). Source: A comparative study of aldolase from human muscle and liver (PMID 4733235).
  - D-Fructose 1,6-bisphosphate => Glycerone phosphate + D-Glyceraldehyde 3-phosphate; tissue liver; pH 7.2, 25 °C; Km(D-Fructose 1,6-bisphosphate) 2.5e-06 M, concentration(D-Fructose 1,6-bisphosphate) 0.002 M, kcat 0.0002833 s^-1
Homo sapiens: fructose-bisphosphate aldolase (EC 4.1.2.13), ALDOB (P05062). Source: Characterization of recombinant human aldolase B and purification by metal chelate chromatography (PMID 7832803).
  - D-Fructose 1,6-bisphosphate => Glycerone phosphate + D-Glyceraldehyde 3-phosphate; tissue liver; pH 7.4, 30 °C; Vmax 1.367e-05 ± 1e-06 katal g^-1, concentration(D-Fructose 1,6-bisphosphate) 0 to 0.002 M, Km(D-Fructose 1,6-bisphosphate) 1.6e-06 ± 5e-07 M
  - D-Fructose 1,6-bisphosphate => D-Glyceraldehyde 3-phosphate + Glycerone phosphate; tissue liver; recombinant; pH 7.4, 30 °C; Vmax 2.517e-05 ± 8.334e-07 katal g^-1, concentration(D-Fructose 1,6-bisphosphate) 0 to 0.002 M, Km(D-Fructose 1,6-bisphosphate) 2.5e-06 ± 5e-07 M
  - D-Fructose 1,6-bisphosphate => D-Glyceraldehyde 3-phosphate + Glycerone phosphate; tissue liver; recombinant; pH 7.4, 30 °C; Km(D-Fructose 1,6-bisphosphate) 3.5e-06 ± 1.5e-06 M, Vmax 3.167e-05 ± 5e-06 katal g^-1, concentration(D-Fructose 1,6-bisphosphate) 0 to 0.002 M
Homo sapiens: fructose-bisphosphate aldolase (EC 4.1.2.13), ALDOB (P05062). Source: Human aldolase C: characterization of the recombinant enzyme expressed in Escherichia coli (PMID 7982900).
  - D-Fructose 1,6-bisphosphate => Glycerone phosphate + D-Glyceraldehyde 3-phosphate; recombinant; kcat 12.62 s^-1, Km(D-Fructose 1,6-bisphosphate) 1.2e-06 M
Homo sapiens: fructose-bisphosphate aldolase (EC 4.1.2.13), ALDOC (P09972). Source: Structure of human brain fructose 1,6-(bis)phosphate aldolase: linking isozyme structure with function (PMID 15537755).
  - D-Fructose 1,6-bisphosphate => D-Glyceraldehyde 3-phosphate + Glycerone phosphate; tissue brain; recombinant; pH 7.4, 30 °C; Km(D-Fructose 1,6-bisphosphate) 1.07e-05 ± 5e-07 M, concentration(D-Fructose 1,6-bisphosphate) 1.25e-06 to 0.00016 M, kcat 5.2 ± 0.2 s^-1, concentration(unknown compound) 0.0003 mg/ml
Homo sapiens: fructose-bisphosphate aldolase (EC 4.1.2.13), ALDOC (P09972). Source: Human aldolase C: characterization of the recombinant enzyme expressed in Escherichia coli (PMID 7982900).
  - D-Fructose 1,6-bisphosphate => Glycerone phosphate + D-Glyceraldehyde 3-phosphate; recombinant; kcat 0.02008 s^-1, Km(D-Fructose 1,6-bisphosphate) 1.3e-07 M
  - D-Fructose 1,6-bisphosphate => Glycerone phosphate + D-Glyceraldehyde 3-phosphate; kcat 2.833 s^-1, Km(D-Fructose 1,6-bisphosphate) 2.7e-05 M
Lactococcus lactis subsp. cremoris: fructose-bisphosphate aldolase (EC 4.1.2.13), fbaA (A2RN46). Source: D-tagatose 1,6-diphosphate aldolase from lactic streptococci: purification, properties, and use in measuring intracellular tagatose 1,6-diphosphate (PMID 6807956).
  - D-Fructose 1,6-bisphosphate => Glycerone phosphate + D-Glyceraldehyde 3-phosphate; rate law Michaelis-Menten; pH 7.8, 25 °C; Km(D-Fructose 1,6-bisphosphate) 0.0011 M, Vmax 0.0003733 katal g^-1, concentration(D-Fructose 1,6-bisphosphate) 0 to 0.005 M
  - D-Fructose 1,6-bisphosphate => D-Glyceraldehyde 3-phosphate + Glycerone phosphate; inhibited by Ethylenediaminetetraacetic acid; EC50(EDTA) 0.0015 M, concentration(D-Fructose 1,6-bisphosphate) 0.005 M
  - D-Fructose 1,6-bisphosphate => Glycerone phosphate + D-Glyceraldehyde 3-phosphate; inhibited by Magnesium chloride; EC50(MgCl2) 0.018 M, concentration(D-Fructose 1,6-bisphosphate) 0.005 M
Lactococcus lactis subsp. cremoris: tagatose-bisphosphate aldolase (EC 4.1.2.40), Q02VC1. Source: D-tagatose 1,6-diphosphate aldolase from lactic streptococci: purification, properties, and use in measuring intracellular tagatose 1,6-diphosphate (PMID 6807956).
  - D-Fructose 1,6-bisphosphate => D-Glyceraldehyde 3-phosphate + Glycerone phosphate; rate law Michaelis-Menten; pH 7, 25 °C; Vmax 0.0003717 katal g^-1, concentration(D-Fructose 1,6-bisphosphate) 0 to 0.005 M, Km(D-Fructose 1,6-bisphosphate) 0.00025 M
  - D-Fructose 1,6-bisphosphate => Glycerone phosphate + D-Glyceraldehyde 3-phosphate; inhibited by Ethylenediaminetetraacetic acid
  - D-Fructose 1,6-bisphosphate => D-Glyceraldehyde 3-phosphate + Glycerone phosphate; inhibited by Magnesium chloride
Lactococcus lactis subsp. lactis: fructose-bisphosphate aldolase (EC 4.1.2.13). Source: Molecular physiology of sugar catabolism in Lactococcus lactis IL1403 (PMID 11395443).
  - D-Fructose 1,6-bisphosphate => D-Glyceraldehyde 3-phosphate + Glycerone phosphate; pH 7.2, 30 °C; Km(D-Fructose 1,6-bisphosphate) 0.003 M, Km(D-Fructose 1,6-bisphosphate) 0.009 M, concentration(D-Fructose 1,6-bisphosphate) 0 to 0.03 M
Lactococcus lactis subsp. lactis: fructose-bisphosphate aldolase (EC 4.1.2.13). Source: Plasmid linkage of the D-tagatose 6-phosphate pathway in Streptococcus lactis: effect on lactose and galactose metabolism (PMID 6294064).
  - D-Fructose 1,6-bisphosphate => Glycerone phosphate + D-Glyceraldehyde 3-phosphate; specific enz. activity 5.483e-05 mol s^-1 g^-1
  - D-Fructose 1,6-bisphosphate => Glycerone phosphate + D-Glyceraldehyde 3-phosphate; specific enz. activity 2.95e-05 mol s^-1 g^-1
  - D-Fructose 1,6-bisphosphate => Glycerone phosphate + D-Glyceraldehyde 3-phosphate; specific enz. activity 5.267e-05 mol s^-1 g^-1
  - D-Fructose 1,6-bisphosphate => Glycerone phosphate + D-Glyceraldehyde 3-phosphate; specific enz. activity 4.467e-05 mol s^-1 g^-1
  - D-Fructose 1,6-bisphosphate => Glycerone phosphate + D-Glyceraldehyde 3-phosphate; specific enz. activity 4.267e-05 mol s^-1 g^-1
  - D-Fructose 1,6-bisphosphate => Glycerone phosphate + D-Glyceraldehyde 3-phosphate; specific enz. activity 2.783e-05 mol s^-1 g^-1
Lampetra japonica: fructose-bisphosphate aldolase (EC 4.1.2.13), P53445. Source: Lamprey fructose-1,6-bisphosphate aldolase: characterization of the muscle-type and non-muscle-type isozymes (PMID 9143366).
  - D-Fructose 1,6-bisphosphate => D-Glyceraldehyde 3-phosphate + Glycerone phosphate; tissue muscle; rate law Michaelis-Menten; pH 7.5, 30 °C; Km(D-Fructose 1,6-bisphosphate) 1.8e-07 M, kcat 46.05 s^-1
  - D-Fructose 1,6-bisphosphate => Glycerone phosphate + D-Glyceraldehyde 3-phosphate; tissue muscle; rate law Michaelis-Menten; recombinant; pH 7.5, 30 °C; kcat 49.3 s^-1, Km(D-Fructose 1,6-bisphosphate) 1.6e-07 M
Lampetra japonica: fructose-bisphosphate aldolase (EC 4.1.2.13), P53446. Source: Lamprey fructose-1,6-bisphosphate aldolase: characterization of the muscle-type and non-muscle-type isozymes (PMID 9143366).
  - D-Fructose 1,6-bisphosphate => Glycerone phosphate + D-Glyceraldehyde 3-phosphate; tissue liver; rate law Michaelis-Menten; pH 7.5, 30 °C; Km(D-Fructose 1,6-bisphosphate) 4.8e-06 M, kcat 15.78 s^-1
  - D-Fructose 1,6-bisphosphate => D-Glyceraldehyde 3-phosphate + Glycerone phosphate; tissue liver; rate law Michaelis-Menten; recombinant; pH 7.5, 30 °C; kcat 17.92 s^-1, Km(D-Fructose 1,6-bisphosphate) 5e-06 M
Leishmania mexicana: fructose-bisphosphate aldolase (EC 4.1.2.13), ald (Q9U5N6). Source: Cloning and characterization of Leishmania mexicana fructose-1,6-bisphosphate aldolase (PMID 10551371).
  - D-Fructose 1,6-bisphosphate => D-Glyceraldehyde 3-phosphate + Glycerone phosphate; recombinant; pH 7.6; kcat 8.2 s^-1, Km(D-Fructose 1,6-bisphosphate) 4.9e-05 M
Magnaporthe grisea 70-15: fructose-bisphosphate aldolase (EC 4.1.2.13), MGG_00223 (G4NDL4). Source: High level production of the Magnaporthe grisea fructose 1,6-bisphosphate aldolase enzyme in Escherichia coli using a small volume bench-top fermentor (PMID 16901716).
  - D-Fructose 1,6-bisphosphate => D-Glyceraldehyde 3-phosphate + Glycerone phosphate; rate law Michaelis-Menten; recombinant; pH 8, 30 °C; concentration(D-Fructose 1,6-bisphosphate) 4e-06 to 0.003 M, Km(D-Fructose 1,6-bisphosphate) 5.1e-05 ± 1e-06 M, kcat 45.7 ± 0.4 s^-1, concentration(unknown compound) 0.0001 to 0.0003 mg/ml